Pathway figure: Signaling pathways involved in JSRV Env-induced cell transformation
Paper: Jaagsiekte Sheep Retrovirus Biology and Oncogenesis. Andrew Hofacre, et al. Viruses. 2010 Dec;2(12):2618-2648. PMC3185594, Figure 8
Text mining of the figure suggests these Homo sapiens genes: TLR4, HYAL2, SRC, RAC1, RHEB, MTOR

Caption: Signaling pathways involved in JSRV Env-induced cell transformation. Depending on the type of cell line studied, three main pathways have been shown to be activated in JSRV transformed cells; the PI3K/Akt pathway, the Hyal2-RON pathway, and the Ras-MEK-ERK pathway. Signaling through the TLR4-NFkB pathway is also depicted, since the JSRV Env interacts with TLR4, though activation of this pathway has yet to be formally shown. A fourth pathway; via signaling through Rac1, has recently been identified, but less is known about it []. Except for the Hyal2-RON pathway, how the JSRV Env engages the Ras-MEK-ERK or the PI3K/Akt pathways is not known. Possible interactions, or yet to be identified factors that may be involved in JSRV Env-mediated transformation, are indicated with question marks (?). Each pathway involved in JSRV Env-transformation leads to the activation of factors involved in cell survival, proliferation, apoptosis, and differentiation. See text for details.
